Pathway: L-lysine biosynthesis via DAP pathway
Organism: Shewanella piezotolerans (strain WP3 / JCM 13877)

Class: Amino-acid biosynthesis

Sub-pathway: (S)-tetrahydrodipicolinate from L-aspartate
Step 3 of 4: 4-hydroxy-tetrahydrodipicolinate synthase, gene dapA (swp_2736), UniProt B8CMS5, EC 4.3.3.7
  L-aspartate 4-semialdehyde + pyruvate = (2S,4S)-4-hydroxy-2,3,4,5-tetrahydrodipicolinate + H2O + H(+) [RHEA:34171]
  Location: Cytoplasm
  Function: Catalyzes the condensation of (S)-aspartate-beta-semialdehyde [(S)-ASA] and pyruvate to 4-hydroxy-tetrahydrodipicolinate (HTPA).
  Evidence for the pathway: by sequence model
Step 4 of 4: 4-hydroxy-tetrahydrodipicolinate reductase, gene dapB (swp_1200), UniProt B8CKF7, EC 1.17.1.8
  (S)-2,3,4,5-tetrahydrodipicolinate + NAD(+) + H2O = (2S,4S)-4-hydroxy-2,3,4,5-tetrahydrodipicolinate + NADH + H(+) [RHEA:35323]
  (S)-2,3,4,5-tetrahydrodipicolinate + NADP(+) + H2O = (2S,4S)-4-hydroxy-2,3,4,5-tetrahydrodipicolinate + NADPH + H(+) [RHEA:35331]
  Location: Cytoplasm
  Evidence for the pathway: by sequence model

Sub-pathway: LL-2,6-diaminopimelate from (S)-tetrahydrodipicolinate (succinylase route)
Step 3 of 3: Succinyl-diaminopimelate desuccinylase, gene dapE (swp_2698), UniProt B8CMP0, EC 3.5.1.18
  N-succinyl-(2S,6S)-2,6-diaminopimelate + H2O = (2S,6S)-2,6-diaminopimelate + succinate [RHEA:22608]
  Cofactors: Zn(2+), Co(2+)
  Function: Catalyzes the hydrolysis of N-succinyl-L,L-diaminopimelic acid (SDAP), forming succinate and LL-2,6-diaminopimelate (DAP), an intermediate involved in the bacterial biosynthesis of lysine and meso-diaminopimelic acid, an essential component of bacterial cell walls.
  Evidence for the pathway: by sequence model
